P21 pathway on apoptosis and senescence after acute lung injury
Activation of p21 limits acute lung injury and induces early senescence after acid aspiration and mechanical ventilation. Jorge Blázquez-Prieto, et al. Transl Res. 2021 Jan 27  PMC7838583, F6

The role of p21 pathway on apoptosis and senescence after acute lung injury. A, In control mice, lung injury and mechanical stretch cause DNA damage and changes in the nuclear envelope, activating the cell senescence program. The amount of apoptotic cells depends on the equilibrium between the activation of proapoptotic responses triggered by injury itself and the antiapoptotic effects of the senescence inducer Cdkn1a (p21). B, In mice lacking Cdkn1a, absence of this antiapoptotic factor leads to an increase in apotosis and a more severe lung injury. C, Treatment with Lopinavir/ritonavir blocks the Lamin-A mediated chromatin remodeling, triggering a senescence-like response that increases p21 expression, thus decreasing apoptosis and lung damage.

Automatic matches of the figure's words to Homo sapiens gene names (unchecked): CDKN1A
